RRBP1 (Homo sapiens): relations recorded in Comparative Toxicogenomics Database
This database curates links between chemicals and genes. Its gene-to-gene pairs are inferred by rule, often only because both genes are linked to the same chemical, so the cited papers may not show a direct effect.

RRBP1 has its expression controlled by INS [PMID 28628672]; NOG [PMID 27188386]; TGFB1 [PMID 30165855].
RRBP1 has its state changed by AQP7 [PMID 11972053, 32406909]; AQP9 [PMID 11972053, 19341753, 32406909]; AS3MT [PMID 28537708, 32406909]; CTSL [PMID 23968587, 32406909]; GSTO1 [PMID 16930657, 32406909]; OGA; PNP [PMID 12928150, 19248796, 32406909]; SLCO1B1 [PMID 16479312, 32406909].
RRBP1 is affected by 17beta-estradiol [PMID 30165855]; 17beta-hydroxy-5alpha-androstan-3-one [PMID 29581250]; 2-palmitoylglycerol [PMID 37199045]; 3-isobutyl-1-methyl-7H-xanthine [PMID 28628672]; 4,4'-sulfonyldiphenol [PMID 28628672]; 5-fluorouracil [PMID 15352031]; Arsenic Trioxide [PMID 15761015]; Bisphenol B [PMID 34186270]; CGP 52608 [PMID 28238834]; Delta(9)-tetrahydrocannabinol [PMID 16597638]; FR900359 [PMID 37730182]; Lactic Acid [PMID 30851411]; Mercury [PMID 19937285]; N(alpha)-methyl-L-tryptophan [PMID 31054353]; Selenium [PMID 19244175]; Vitamin E [PMID 19244175]; Zinc deficiency [PMID 18356318, 22171008]; acrolein [PMID 32699268]; all-trans-retinoic acid [PMID 16054129, 33167477]; alpha-pinene [PMID 32699268]; aristolochic acid A [PMID 33212167]; arsenite(3-) [PMID 23974009, 32406909]; benzo[a]pyrene [PMID 27901495, 30157460]; benzo[e]pyrene [PMID 30157460]; bis(2-ethylhexyl) phthalate [PMID 31163220].
RRBP1 is affected by bisphenol A [PMID 30903817, 34186270]; bisphenol F [PMID 28628672]; butanal [PMID 26079696]; caffeine [PMID 35688186]; cisplatin [PMID 27594783]; clozapine [PMID 34122009]; cobalt dichloride [PMID 19320972]; copper(II) sulfate [PMID 20599845]; cyclosporin A [PMID 20106945, 25562108]; dexamethasone [PMID 28628672]; diazinon [PMID 22964155]; dicrotophos [PMID 28302478]; dorsomorphin [PMID 27188386]; doxorubicin [PMID 29385562, 29803840]; entinostat [PMID 26272509, 27188386]; enzyme inhibitor [PMID 23301498]; haloperidol [PMID 34122009]; hexadecanoic acid [PMID 28073184]; indometacin [PMID 28628672]; ivermectin [PMID 32959892]; menadione [PMID 20044591]; methapyrilene [PMID 30157460]; methylmercury chloride [PMID 23103053, 23179753, 26272509, 27188386]; nickel atom [PMID 24768652, 25583101]; nickel sulfate [PMID 22714537].
RRBP1 is affected by ozone [PMID 32699268, 35430440]; perfluorooctane-1-sulfonic acid [PMID 24301089]; quercetin [PMID 21632981]; ribonucleotide; silicon dioxide [PMID 25895662]; sodium arsenite [PMID 33939924]; testosterone enanthate [PMID 17440010]; trichostatin A [PMID 24935251, 26272509, 27188386]; triclosan [PMID 30510588]; urethane [PMID 28818685]; valproic acid [PMID 19101580, 23179753, 26272509, 27188386, 29154799]; volatile organic compound [PMID 32699268].
RRBP1 is in a complex with CAPRIN1; G3BP1; RORA.